Kaempferitrin
KEGG compound C16981
Also called: Kaempferol 3,7-dirhamnoside; Kaempferol-3,7-O-alpha-L-dirhamnoside; Kaempferol-dirhamnoside; Lespenefril

Properties
- Formula: C27H30O14
- Exact mass: 578.1636
- Mol weight: 578.52

Classification
- Lipids > PK  Polyketides > PK12 Flavonoids > PK1211 Flavones and Flavonols
- Glycosides > O-glycosides > Flavonoid glycosides > Flavones and flavonols
- Dietary phytochemicals [br08012.html] > Flavonoids

Cross-references
- CAS: 482-38-2
- PubChem: 96023467
- ChEBI: 68883
- LIPIDMAPS: LMPK12111865
- KNApSAcK: C00005189
- NIKKAJI: J94.496C
